Rbo5P-Rbo5P-GalNAc-GlucNAc-Man6P-R (cpd36126) in ModelSEED biochemistry

formula C35H60N3O34P3R3, charge -3; SMILES *[NH2+][C@H](C(*)=O)[C@H](*)O[C@H]1O[C@H](COP(=O)([O-])[O-])[C@@H](O[C@@H]2O[C@H](CO)[C@@H](O)[C@H](O[C@@H]3O[C@H](CO)[C@H](O)[C@H](OP(=O)([O-])OC[C@@H](O)[C@@H](O)[C@@H](O)COP(=O)([O-])OC[C@@H](O)[C@@H](O)[C@@H](O)CO)[C@H]3NC(C)=O)[C@H]2NC(C)=O)[C@H](O)[C@@H]1O

Synonyms: a 3-O-[(ribitol-5-phosphate)2-3-N-acetyl-beta-D-galactosaminyl-(1->3)-N-acetyl-beta-D-glucosaminyl-(1->4)-6-phospho-alpha-D-mannosyl)]-Ser/Thr-[protein]; a 3-O-[Rib-ol-P-Rib-ol-P-3-beta-D-GalNAc-(1->3)-beta-D-GlcNAc-(1->4)-O-6-P-alpha-D-Man]-Ser/Thr-[protein]

MetaCyc Rbo5P-Rbo5P-GalNAc-GlucNAc-Man6P-R

Formed in:
- CDP-ribitol + Rbo5P-bGalNAc-13-bGlucNAc-14-Man6P-R <=> CMP + H+ + Rbo5P-Rbo5P-GalNAc-GlucNAc-Man6P-R (rxn41335)
Consumed in:
- UDP-xylose + Rbo5P-Rbo5P-GalNAc-GlucNAc-Man6P-R <=> UDP + H+ (rxn42323, EC 2.4.2.v)